C1QTNF1 (Homo sapiens): relations recorded in Comparative Toxicogenomics Database
Gene-to-gene relations here were derived automatically, often by joining two papers through a shared chemical. They need not mean that one gene acts on the other.

C1QTNF1 has its expression controlled by INS [PMID 28628672].
C1QTNF1 is affected by (+)-catechin [PMID 24763279]; 2,2',4,4'-Tetrabromodiphenyl ether [PMID 19095052]; 3,3',5,5'-tetrabromobisphenol A [PMID 31326446]; 3-isobutyl-1-methyl-7H-xanthine [PMID 28628672]; N(alpha)-methyl-L-tryptophan [PMID 31054353]; Resveratrol [PMID 23557933]; S-(1,2-dichlorovinyl)-L-cysteine [PMID 35811015]; benzo[a]pyrene [PMID 27901495]; beta-naphthoflavone [PMID 32858204]; bisphenol A [PMID 28628672]; bisphenol F [PMID 28628672]; cyclosporin A [PMID 20106945]; dexamethasone [PMID 28628672]; doxorubicin [PMID 29803840]; folic acid [PMID 21867686]; gold molecular entity [PMID 34973136]; indometacin [PMID 28628672]; lipopolysaccharide [PMID 35811015]; nickel atom [PMID 25583101]; perfluorononanoic acid [PMID 32588087]; permethrin [PMID 37047231]; silicon dioxide [PMID 25895662]; sulforaphane [PMID 31838189]; sunitinib [PMID 31533062]; valproic acid [PMID 29154799].
C1QTNF1 is affected by zoledronic acid [PMID 24714768].